E2f8 (MGI:MGI:1922038)
GO-CAM causal activity model. Organism: Mus musculus.

Annotated activities:
- E2f8 has DNA binding [PMID 15722552]
- E2f8 has identical protein binding; input E2f8 [PMID 15722552]
- E2f8 acts causally upstream of or within cell population proliferation (acts on population of fibroblast) [PMID 15722552]
Other statements:
- E2f8 (located in nucleus) [PMID 15722552]